1-deoxy-D-xylulose 5-phosphate reductoisomerase (gene DXR, UniProt Q2GKQ8, HMDBP12218); also called DXP reductoisomerase, 1-deoxyxylulose-5-phosphate reductoisomerase, 2-C-methyl-D-erythritol 4-phosphate synthase

Organism: Anaplasma phagocytophilum str. HZ
EC: 1.1.1.267
Specific function: Catalyzes the NADP-dependent rearrangement and reduction of 1-deoxy-D-xylulose-5-phosphate (DXP) to 2-C-methyl-D-erythritol 4-phosphate (MEP).
Domains: DXP_redisom_C (PF08436), DXP_reductoisom (PF02670), DXPR_C (PF13288)

Pathways:
Biosynthesis of secondary metabolites (map01110); isopentenyl diphosphate biosynthesis via DXP pathway; Terpenoid backbone biosynthesis (map00900)

Associated metabolites:
2-C-Methyl-D-erythritol

Gene Ontology:
Biological process: terpenoid biosynthetic process; isopentenyl diphosphate biosynthetic process, methylerythritol 4-phosphate pathway
Molecular function: metal ion binding; NADPH binding; 1-deoxy-D-xylulose-5-phosphate reductoisomerase activity

References:
PMID 16482227